Pathway: dimethylallyl diphosphate biosynthesis
Organism: Aeromonas salmonicida (strain A449)

Class: Isoprenoid biosynthesis

Sub-pathway: dimethylallyl diphosphate from (2E)-4-hydroxy-3-methylbutenyl diphosphate
Step 1 of 1: 4-hydroxy-3-methylbut-2-enyl diphosphate reductase, gene ispH (ASA_0687), UniProt A4SIX8, EC 1.17.7.4
  isopentenyl diphosphate + 2 oxidized [2Fe-2S]-[ferredoxin] + H2O = (2E)-4-hydroxy-3-methylbut-2-enyl diphosphate + 2 reduced [2Fe-2S]-[ferredoxin] + 2 H(+) [RHEA:24488]
  dimethylallyl diphosphate + 2 oxidized [2Fe-2S]-[ferredoxin] + H2O = (2E)-4-hydroxy-3-methylbut-2-enyl diphosphate + 2 reduced [2Fe-2S]-[ferredoxin] + 2 H(+) [RHEA:24825]
  Cofactors: [4Fe-4S] cluster
  Function: Catalyzes the conversion of 1-hydroxy-2-methyl-2-(E)-butenyl 4-diphosphate (HMBPP) into a mixture of isopentenyl diphosphate (IPP) and dimethylallyl diphosphate (DMAPP). Acts in the terminal step of the DOXP/MEP pathway for isoprenoid precursor biosynthesis.
  Evidence for the pathway: by sequence model
